Fenpropimorph: biotransformation pathway (enviPath, EAWAG-SOIL)

From the results of the soil studies evaluated it is assumed that under aerobic conditions, as a first step, the molecule undergoes oxidation at various carbon atoms in the molecule. The major pathway of degradation seems to be the oxidation at the t-butyl moiety of the phenylring to BF 421-2. Thereafter, the molecule can undergo ring cleavage forming BF 421-10 (dimethylmorpholine).No metabolite above 10 % TAR could be detected in any of the studies.